A drug group

Class:
Cardiovascular agent

The drug group described above: Adenylate cyclase activator
KEGG drug group DG01499

Members:
Colforsin
D03584  Colforsin (USAN/INN)
D01697  Colforsin daropate hydrochloride (JAN)
